EC 2.7.8.2: diacylglycerol cholinephosphotransferase (BRENDA) (part 2 of 3)

Kanoh, H.; Ohno, K. Utilization of endogenous phospholipids by the backreaction of CDP-choline (-ethanolamine): 1,2-diglyceride choline (ethanolamine)-phosphotransferase in rat liver microsomes (1973), Biochim. Biophys. Acta, 306, 203-217.
Organisms: Rattus norvegicus
Natural substrates and products: CMP + phosphatidylcholine -> ?
Substrates and products: CDP-choline + 1,2-diacylglycerol <=> CMP + a phosphatidylcholine; CMP + phosphatidylcholine <=> CDP-choline + 1,2-diacylglycerol
Inhibitors (-): Ca2+; Tween-20
Localisation: microsome
Source tissue: liver

Kanoh, H.; Ohno, K. Substrate-selectivity of rat liver microsomal 1,2-diacylglycerol: CDP-choline(ethanolamine) choline(ethanolamine)phosphotransferase in utilizing endogenous substrates (1975), Biochim. Biophys. Acta, 380, 199-207.
Organisms: Rattus norvegicus
Substrates and products: CDP-choline + 1,2-diacylglycerol -> CMP + a phosphatidylcholine
Localisation: microsome
Source tissue: liver

Morimoto, K.; Kanoh, H. Effect of phospholipase A2 on rat liver microsomal diacylglycerol cholinephosphotransferase, diacylglycerol ethanolaminephosphotransferase and diacylglycerol acyltransferase (1978), Biochim. Biophys. Acta, 531, 16-24.
Organisms: Rattus norvegicus
Substrates and products: CDP-choline + 1,2-diacylglycerol -> CMP + a phosphatidylcholine
Inhibitors (-): Phospholipase A2 (rapid inactivation, microsomal total phospholipids partially reactivate)
Localisation: microsome
Source tissue: liver

Freysz, L.; Horrocks, L.A.; Mandel, P. Effects of deoxycholate and phospholipase A2 on choline and ethanolamine phosphotransferases of chicken brain microsomes (1977), Biochim. Biophys. Acta, 489, 431-439.
Organisms: Gallus gallus
Substrates and products: CDP-choline + 1,2-diacylglycerol -> CMP + a phosphatidylcholine; lacks specificity for the type of diglyceride
Inhibitors (-): deoxycholate; Phospholipase A2
Localisation: microsome

Strosznajder, J.; Radominska-Pyrek, A.; Horrocks, L.A. Choline and ethanolamine glycerophospholipid synthesis in isolated synaptosomes of rat brain (1979), Biochim. Biophys. Acta, 574, 48-56.
Organisms: Rattus norvegicus
Substrates and products: CDP-choline + 1,2-diacylglycerol -> CMP + a phosphatidylcholine
Inhibitors (-): 5-hydroxytryptamine; ATP; cAMP; norepinephrine
Source tissue: brain (lysed synaptosomes)

Percy, A.K.; Carson, M.A.; Moore, J.F.; Waechter, C.J. Control of phosphatidylethanolamine metabolism in yeast: diacylglycerol ethanolaminephosphotransferase and diacylglycerol cholinephosphotransferase are separate enzymes (1984), Arch. Biochem. Biophys., 230, 69-81.
Organisms: Saccharomyces cerevisiae
Substrates and products: CDP-choline + 1,2-diacylglycerol <=> CMP + a phosphatidylcholine; CMP + phosphatidylcholine <=> CDP-choline + 1,2-diacylglycerol
Metals and ions: Mn2+ (required); Mn2+ (2-5 mM)
Activators (+): 1,2-Dilaurin; 1,2-diolein (highest stimulation of diacylglycerols tested)
Inhibitors (-): 5'-AMP (little effect); 5'-CTP; 5'-GMP (little effect); 5'-UMP (little effect); CDP; CMP; DH-990 (hypolidemic drug); p-hydroxymercuribenzoate
pH optimum: 7
Temperature optimum: 30-45 °C
Thermal stability: 50 °C (t1/2: 1 min)

Morimoto, K.; Kanoh, H. Acyl chain length dependency of diacylglycerol cholinephosphotransferase and diacylglycerol ethanolaminephosphotransferase. Effect of different saturated fatty acids at the C-1 or C-2 position of diacylglycerol on solubilized rat liver microsomal enzymes (1978), J. Biol. Chem., 253, 5056-5060.
Organisms: Rattus norvegicus
Substrates and products: CDP-choline + 1,2-diacylglycerol -> CMP + a phosphatidylcholine; CDP-choline + 1,2-dioleoyl-sn-glycerol -> CMP + 1,2-dioleoyl-sn-glycero-3-phosphocholine; CDP-choline + 1-arachidoyl-2-oleoyl-sn-glycerol -> CMP + 1-arachidoyl-2-oleoyl-sn-glycerophosphocholine; CDP-choline + 1-heptadecanoyl-2-oleoyl-sn-glycerol -> CMP + 1-heptadecanoyl-2-oleoyl-sn-glycerophosphocholine; CDP-choline + 1-lauroyl-2-oleoyl-sn-glycerol -> CMP + 1-lauroyl-2-oleoyl-sn-glycerophosphocholine; CDP-choline + 1-myristoyl-2-oleoyl-sn-glycerol -> CMP + 1-myristoyl-2-oleoyl-sn-glycerophosphocholine; CDP-choline + 1-nonadecanoyl-2-oleoyl-sn-glycerol -> CMP + 1-nonadecanoyl-2-oleoyl-sn-glycerophosphocholine; CDP-choline + 1-palmitoyl-2-oleoyl-sn-glycerol -> CMP + 1-palmitoyl-2-oleoyl-sn-glycerophosphocholine; CDP-choline + 1-pentadecanoyl-2-oleoyl-sn-glycerol -> CMP + 1-pentadecanoyl-2-oleoyl-sn-glycerophosphocholine; CDP-choline + 1-stearoyl-2-oleoyl-sn-glycerol -> CMP + 1-stearoyl-2-oleoyl-sn-glycerophosphocholine; CDP-choline + 1-tridecanoyl-2-oleoyl-sn-glycerol -> CMP + 1-tridecanoyl-2-oleoyl-sn-glycerophosphocholine; specificity overview; influence of saturated fatty acids on the enzyme activities depends on their location at the C-1 or C-2 position of glycerol
KM: 0.104 mM for 1-myristoyl-2-oleoyl-sn-glycerol (30°C, pH 8.0); 0.109 mM for 1-pentadecanoyl-2-oleoyl-sn-glycerol (30°C, pH 8.0); 0.116 mM for 1-palmitoyl-2-oleoyl-sn-glycerol (30°C, pH 8.0); 0.12 mM for 1,2-dioleoyl-sn-glycerol (30°C, pH 8.0); 0.122 mM for 1-tridecanoyl-2-oleoyl-sn-glycerol (30°C, pH 8.0); 0.125-0.126 mM for 1-stearoyl-2-oleoyl-sn-glycerol (pH 8.0, 30°C); 0.133 mM for 1-lauroyl-2-oleoyl-sn-glycerol (30°C, pH 8.0); 0.16 mM for 1-arachidoyl-2-oleoyl-sn-glycerol (30°C, pH 8.0); 0.17 mM for 1-heptadecanoyl-2-oleoyl-sn-glycerol (30°C, pH 8.0); 0.21 mM for 1-nonadecanoyl-2-oleoyl-sn-glycerol (30°C, pH 8.0)
Localisation: microsome
Source tissue: liver

Kanoh, H.; Ohno, K. Solubilization and purification of rat liver microsomal 1,2-diacylglycerol: CDP-choline cholinephosphotransferase and 1,2-diacylglycerol: CDP-ethanolamine ethanolaminephosphotransferase (1976), Eur. J. Biochem., 66, 201-210.
Organisms: Rattus norvegicus
Substrates and products: CDP-choline + 1,2-diacylglycerol -> CMP + a phosphatidylcholine
Metals and ions: Mg2+ (required); Mg2+ (enzyme separated into Mg2+-requiring and Mn2+-requiring components); Mn2+ (enzyme separated into Mg2+-requiring and Mn2+-requiring components)
Activators (+): deoxycholate (stimulates); Phospholipids (microsomal phospholipids required for maximal activity)
Inhibitors (-): CDPethanolamine; Triton X-100 (X-100)
Localisation: microsome
Source tissue: liver
pH optimum: 8-8.5
Application: medicine (exposure of cortical neurons to neurotoxic concentrations of N-methyl-D-aspartate strongly reduces enzymic activity)

Holub, B.J. Differential utilization of 1-palmitoyl and 1-stearoyl homologues of various unsaturated 1,2-diacyl-sn-glycerols for phosphatidylcholine and phosphatidylethanolamine synthesis in rat liver microsomes (1978), J. Biol. Chem., 253, 691-696.
Organisms: Rattus norvegicus
Natural substrates and products: significant selectivity which may be of considerable importance in maintaining the characteristic composition of fatty acyl chains in membrane phospholipids
Substrates and products: CDP-choline + 1,2-diacylglycerol -> CMP + a phosphatidylcholine; specificity overview
Localisation: microsome
Source tissue: liver

Goode, J.H.; Dewey, R.E. Characterization of aminoalcoholphosphotransferases from Arabidopsis thaliana and soybean (1999), Plant Physiol. Biochem., 37, 445-457.
Organisms: Arabidopsis thaliana, Glycine max
Protein: AAPT1 (O82567) (and O82568, dual-specificity enzymes, activities of EC 2.7.8.1 and EC 2.7.8.2) [Arabidopsis thaliana]; dual-specificity enzyme, activitiy of EC 2.7.8.1 and EC 2.7.8.2 [Glycine max]
Substrates and products: CDP-choline + 1,2-diacylglycerol <=> CMP + a phosphatidylcholine [Glycine max, Arabidopsis thaliana]; CDP-ethanolamine + 1,2-diacylglycerol <=> CMP + phosphatidylethanolamine [Glycine max, Arabidopsis thaliana]
Metals and ions: Mn2+ [Glycine max, Arabidopsis thaliana]
Inhibitors (-): Ca2+ (isoenzyme AAPT1, 30% inhibition at 0.1 mM, AAPT2, 18% inhibition at 0.1 mM) [Arabidopsis thaliana]; Ca2+ (0.1 mM, 30% inhibition) [Glycine max]; CMP (isozyme AAPT1, 43% inhibition at 2 mM, AAPT2 14% inhibition at 2 mM) [Arabidopsis thaliana]; CMP (60% inhibition at 2 mM) [Glycine max]

Henneberry, A.L.; McMaster, C.R. Cloning and expression of a human choline/ethanolaminephosphotransferase: synthesis of phosphatidylcholine and phosphatidylethanolamine (1999), Biochem. J., 339, 291-298.
Organisms: Homo sapiens
Protein: dual-specificity enzyme, activitiy of EC 2.7.8.1 and EC 2.7.8.2
Substrates and products: CDP-choline + 1,2-diacylglycerol -> CMP + a phosphatidylcholine (preferred substrates in decreasing order: di-10:0 diacylglycerol, di-16:1 diacylglycerol, di-8:0 diacylglycerol, di-18:1 diacylglycerol, 16:0/22:6 diacylglycerol); CDP-ethanolamine + 1,2-diacylglycerol -> CMP + phosphatidylethanolamine (preferred substrates in decreasing order: di-18:1 diacylglycerol, di-16:1 diacylglycerol, 16:0/18:1 diacylglycerol, 16:0/22:6 diacylglycerol)
Metals and ions: Mg2+ (activates, acts mostly on cholinephosphotransferase activity); Mn2+ (activates, acts mostly on ethanolaminephosphotransferase activity, inhibitory above 10 mM)
Inhibitors (-): Mn2+ (inhibitory above 10 mM, activation below)
KM: 0.037 mM for CDP-choline (cosubstrate di-18:1-diacylglycerol, 20°C, pH 8.0); 0.101 mM for CDP-ethanolamine (cosubstrate di-18:1-diacylglycerol, 20°C, pH 8.0)
Subunits: x * 46500, hCEPT1, SDS-PAGE and deduced from gene sequence, seven membrane-spanning helices
Molecular weight: 46500 Da (x * 46500, hCEPT1, SDS-PAGE and deduced from gene sequence, seven membrane-spanning helices)

Hjelmstad, R.H.; Morash, S.C.; McMaster, C.R.; Bell, R.M. Chimeric enzymes. Structure-function analysis of segments of sn-1,2-diacylglycerol choline- and ethanolaminephosphotransferases (1994), J. Biol. Chem., 269, 20995-21002.
Organisms: Saccharomyces cerevisiae
Protein: dual-specificity enzyme, activitiy of EC 2.7.8.1 and EC 2.7.8.2
Substrates and products: CDP-choline + 1,2-diacylglycerol -> CMP + a phosphatidylcholine
Variants: chimeric constructs of cholinephosphotransferase and choline/ethanolaminephosphotransferase, structure-function analysis of segments

McMaster, C.R.; Morash, S.C.; Bell, R.M. Phospholipid and cation activation of chimaeric choline/ethanolamine phosphotransferases (1996), Biochem. J., 313, 729-735.
Organisms: Saccharomyces cerevisiae
Protein: dual-specificity enzyme, activitiy of EC 2.7.8.1 and EC 2.7.8.2
Reaction and mechanism: CDP-choline + 1,2-diacyl-sn-glycerol = CMP + a phosphatidylcholine (chimeric constructs of cholinephosphotransferase and choline/ethanolaminephosphotransferase, study on mechanism of cation activation)
Substrates and products: CDP-choline + 1,2-diacylglycerol -> CMP + a phosphatidylcholine
Variants: chimeric constructs of cholinephosphotransferase and choline/ethanolaminephosphotransferase, study on mechanism of cation activation

McMaster, C.R.; Bell, R.M. Phosphatidylcholine biosynthesis in Saccharomyces cerevisiae. Regulatory insights from studies employing null and chimeric sn-1,2-diacylglycerol choline- and ethanolaminephosphotransferases (1994), J. Biol. Chem., 269, 28010-28016.
Organisms: Saccharomyces cerevisiae
Protein: dual-specificity enzyme, activitiy of EC 2.7.8.1 and EC 2.7.8.2
Substrates and products: CDP-choline + 1,2-diacylglycerol -> CMP + a phosphatidylcholine
Variants: chimeric constructs of cholinephosphotransferase and choline/ethanolaminephosphotransferase, study on enzyme regulation

McMaster, C.R.; Bell, R.M. CDP-choline:1,2-diacylglycerol cholinephosphotransferase (1997), Biochim. Biophys. Acta, 1348, 100-110.
Organisms: Glycine max, Homo sapiens, Mesocricetus auratus, Rattus norvegicus, Saccharomyces cerevisiae
Natural substrates and products: ultimate step in the Kennedy pathway for the genesis of de novo synthesized phosphatidylcholine [Homo sapiens, Rattus norvegicus, Saccharomyces cerevisiae, Glycine max, Mesocricetus auratus]
Substrates and products: CDP-choline + 1,2-diacylglycerol -> CMP + a phosphatidylcholine [Homo sapiens, Rattus norvegicus, Saccharomyces cerevisiae, Glycine max, Mesocricetus auratus]; overview: substrate specificity [Homo sapiens, Rattus norvegicus, Saccharomyces cerevisiae, Glycine max, Mesocricetus auratus]
Metals and ions: Mn2+ [Homo sapiens, Rattus norvegicus, Saccharomyces cerevisiae, Glycine max, Mesocricetus auratus]
Subunits: integral membrane-bound protein, overview on structure and properties [Homo sapiens, Rattus norvegicus, Saccharomyces cerevisiae, Glycine max, Mesocricetus auratus]
Cloning: overview [Homo sapiens, Rattus norvegicus, Saccharomyces cerevisiae, Glycine max, Mesocricetus auratus]
Purification: overview: purification [Homo sapiens, Rattus norvegicus, Saccharomyces cerevisiae, Glycine max, Mesocricetus auratus]

Vogel, G.; Browse, J. Cholinephosphotransferase and diacylglycerol acyltransferase. Substrate specificities at a key branch point in seed lipid metabolism (1996), Plant Physiol., 110, 923-931.
Organisms: Brassica napus, Carthamus tinctorius, Cuphea lanceolata, Ricinus communis
Substrates and products: CDP-choline + 1,2-diacylglycerol -> CMP + a phosphatidylcholine [Brassica napus, Ricinus communis, Carthamus tinctorius, Cuphea lanceolata]; little or no specificity across a range of different diacylglycerol substrates [Brassica napus, Ricinus communis, Carthamus tinctorius, Cuphea lanceolata]
Application: biotechnology (targeting of unusual fatty acids to triacylglycerol synthesis and their exclusion from membrane lipids are not achieved on the basis of the diacylglycerol substrate specificities of enzyme) [Brassica napus, Ricinus communis, Carthamus tinctorius, Cuphea lanceolata]

Fernandez-Tome, M. del C.; Speziale, E.H.; Sterin-Speziale, N.B. Phospholipase C inhibitors and prostaglandins differentially regulate phosphatidylcholine synthesis in rat renal papilla. Evidence of compartmental regulation of CTP:phosphocholine cytidylyltransferase and CDP-choline:1,2-diacylglycerol cholinephosphotransferase (2002), Biochim. Biophys. Acta, 1583, 185-194.
Organisms: Rattus norvegicus
Activators (+): Prostaglandin D2 (up to 100% increase in activity)
Inhibitors (-): not inhibitory: dibutyryl cyclic AMP; U-73122 (phospholipase C inhibitor, inhibition reversed by prostaglandin D2)
Source tissue: kidney (renal papilla)

Carrasco, M.P.; Segovia, J.L.; Marco, C. Modulation of biosynthesis of phosphatidylcholine via CDP-choline in rat liver: influence of ethanol on the microsomal cholinephosphotransferase activity (2001), Mol. Cell. Biochem., 217, 43-50.
Organisms: Rattus norvegicus
Inhibitors (-): butanol (32% inhibition at 20 mM); ethanol (above 50 mM, kinetics); methanol (18% inhibition at 300 mM); Pentanol (27% inhibition at 5 mM); Propanol (23% inhibition at 50 mM)
Source tissue: liver
Application: medicine (above 50 mM, ethanol is inhibitory)

Wright, M.M.; McMaster, C.R. PC and PE synthesis: mixed micellar analysis of the cholinephosphotransferase and ethanolaminephosphotransferase activities of human choline/ethanolamine phosphotransferase 1 (CEPT1) (2002), Lipids, 37, 663-672.
Organisms: Homo sapiens
Protein: dual-specificity enzyme, activitiy of EC 2.7.8.1 and EC 2.7.8.2
Substrates and products: CDP-choline + 1,2-diacylglycerol -> CMP + a phosphatidylcholine (preferred substrates: di-18:1-diacylglycerol, di-16:1-diacylglycerol, 16:0/18:1-diacylglycerol, 16:0/22:6-diacylglycerol); CDP-ethanolamine + 1,2-diacylglycerol -> CMP + phosphatidylethanolamine (preferred substrates: 16:0/18:1 diacylglycerol, di-18:1 diacylglycerol, di-18:1 diacylglycerol)
Inhibitors (-): chelerythrine (inhibitor of protein kinase C, IC50 0.04 mM); R59949 (inhibitor of protein kinase C, IC50 0.04 mM)
IC50: 0.04 mM for R59949 (inhibitor of protein kinase C, IC50 0.04 mM); 0.04 mM for chelerythrine (inhibitor of protein kinase C, IC50 0.04 mM)
KM: 0.036 mM for CDP-choline (25°C, pH 8.0); 0.098 mM for CDP-ethanolamine (25°C, pH 8.0)

Kudolo, G.B.; Harper, M.J. Lyso-PAF:acetyl-CoA acetyltransferase and CDP-choline cholinephosphotransferase activities in the rabbit endometrium (1995), J. Lipid Mediat. Cell Signal., 11, 145-158.
Organisms: Oryctolagus cuniculus
Protein: dithiothreitol sensitive and insensitive form
Natural substrates and products: role of enzyme in de novo and remodeling pathways
Substrates and products: CDP-choline + 1-O-hexadecyl-2-acetyl-sn-glycerol -> CMP + 1-O-hexadecyl-2-acetyl-sn-glycero-phosphocholine
Inhibitors (-): dithiothreitol
Source tissue: uterine endometrium

Chatterjee, D.; Mukherjee, S.; Das, S.K. Regulation of cholinephosphotransferase by thyroid hormone (2001), Biochem. Biophys. Res. Commun., 282, 861-864.
Organisms: Cavia porcellus
Reaction and mechanism: CDP-choline + 1,2-diacyl-sn-glycerol = CMP + a phosphatidylcholine (mechanism of regulation by thyroid hormone T3)
Source tissue: liver; lung

Henneberry, A.L.; Wistow, G.; McMaster, C.R. Cloning, genomic organization, and characterization of a human cholinephosphotransferase (2000), J. Biol. Chem., 275, 29808-29815.
Organisms: Homo sapiens
Protein: CHPT1 (Q8WUD6)
Substrates and products: CDP-choline + 1,2-diacylglycerol -> CMP + a phosphatidylcholine (preferred substrates in decreasing order, activation by Mg2+: di18:1-diacylglycerol, 16:0/22:6-diacylglycerol, 16:0/18:1-diacylglycerol, 18:0/20:4-diacylglycerol, di16:0-diacylglycerol, preferred substrates in decreasing order, activation by Mn2+: di10:0-diacylglycerol, 18:1/2:0-diacylglycerol, 16:0/22:6-diacylglycerol, di18:1-diacylglycerol, di16:0-diacylglycerol, di14:1-diacylglycerol, di16:1-diacylglycerol); no substrates: 16:0(O)/2:0-diacylglycerol, 16:0(O)/20:4-diacylglycerol
Metals and ions: Mg2+ (activation, 10fold more than Mn2+, preferred substrates in decreasing order, activation by Mg2+: di18:1-diacylglycerol, 16:0/22:6-diacylglycerol, 16:0/18:1-diacylglycerol, 18:0/20:4-diacylglycerol, di16:0-diacylglycerol); Mn2+ (activation, but much less than Mg2+, preferred substrates in decreasing order, activation by Mn2+: di10:0-diacylglycerol, 18:1/2:0-diacylglycerol, 16:0/22:6-diacylglycerol, di18:1-diacylglycerol, di16:0-diacylglycerol, di14:1-diacylglycerol, di16:1-diacylglycerol)
Inhibitors (-): Mg2+ (inhibitory above 10 mM, activation below)
Subunits: x * 39000, hCPT1, SDS-PAGE and deduced from gene sequence
Molecular weight: 39000 Da (x * 39000, hCPT1, SDS-PAGE and deduced from gene sequence)

Oxley, A.; Torstensen, B.E.; Rustan, A.C.; Olsen, R.E. Enzyme activities of intestinal triacylglycerol and phosphatidylcholine biosynthesis in Atlantic salmon (Salmo salar L.) (2005), Comp. Biochem. Physiol. B, 141, 77-87.
Organisms: Salmo salar
Natural substrates and products: lipogenic enzyme is involved in biosynthesis of triacylglycerol. The low dietary n-3/n-6 polyunsaturated fatty acid ratio presented in the vegetable oil diet does not sifnificantly affect enzyme activity
Substrates and products: CDP-choline + sn-1,2-dioleoylglycerol -> CMP + ?

Roy, S.S.; Mukherjee, S.; Kabir, S.; Rajaratnam, V.; Smith, M.; Das, S.K. Inhibition of cholinephosphotransferase activity in lung injury induced by 2-chloroethyl ethyl sulfide, a mustard analog (2005), J. Biochem. Mol. Toxicol., 19, 289-297.
Organisms: Cavia porcellus
Inhibitors (-): inhibition of enzyme activity as a chronic effect of treatment with chloroethyl ethyl sulfide may be directly responsible for reduction in the lung surfactant production, resulting in subsequent development of acute respiratory distress syndrome and pulmonary fibrosis. Ceramide production induced by chloroethyl ethyl sulfide may play a direct role in the reduction of cholinephosphotransferase activity
Localisation: microsome; mitochondrion
Source tissue: lung
Names used: cholinephosphotransferase

Kim, K.S.; Park, J.H.; Cho, S.H. Cloning and expression of a cDNA AAPT3 encoding aminoalcoholphosphotransferase isoform from Chinese cabbage (2004), Korean J. Biol. Sci., 8, 105-109.
Organisms: Brassica rapa
Protein: AAPT3 (Q8W1E9) (L. ssp. Pekinensis, isoenzyme AAPT3)
Localisation: membrane (integral membrane protein)
Source tissue: root; shoot
Cloning: isoenzyme AAPT3
Names used: AAPT3

Gohda, T.; Tanimoto, M.; Shiina, K.; Ito, T.; Kobayashi, M.; Hagiwara, S.; Kaneko, S.; Makita, Y.; Funabiki, K.; Horikoshi, S.; Tomino, Y. Altered mouse cholinephosphotransferase gene expression in kidneys of type 2 diabetic KK/TA mouse (2004), Metabolism, 53, 842-846.
Organisms: Mus musculus
Protein: type 2 diabetic KK/Ta mouse
Natural substrates and products: renal mRNA expression of cholinephosphotransferase 1 may be involved in the development and/or progression of diabetic nephropathy
Source tissue: kidney (activity levels of glomerular putative mCHPT1 in BALB/c mice tend to be slightly higher than those in type 2 diabetic KK/Ta mice)
Names used: cholinephosphotransferase 1; mCHPT1

Roy, S.S.; Mukherjee, S.; Mukhopadhyay, S.; Das, S.K. Differential effect of cadmium on cholinephosphotransferase activity in normal and cancerous human mammary epithelial cell lines (2004), Mol. Cancer Ther., 3, 199-204.
Organisms: Homo sapiens
Natural substrates and products: increase in cholinephosphotransferase gene expression with cadmium in all cell lines, significant increase in 11-9-1-4 cells and MCF-12F cells. Cell lines MCF-12F, MCF-7, BT-549 and 11-9-1-4 show mutations in their nucleotide sequence as the result of cadmium treatment. The effect of cadmium is highest in MCF-12F cell line that shows a total of six mutations
Source tissue: 11-9-1-4 cell; BT-549 cell; epithelial cell line (normal: MCF-12A and MCF-12F and cancerous: MCF-7, BT-549 and 11-9-1-4); MCF-12A cell; MCF-12F cell; MCF-7 cell
Names used: cholinephosphotransferase; CPT

Sriburi, R.; Bommiasamy, H.; Buldak, G.L.; Robbins, G.R.; Frank, M.; Jackowski, S.; Brewer, J.W. Coordinate regulation of phospholipid biosynthesis and secretory pathway gene expression in XBP-1(S)-induced endoplasmic reticulum biogenesis (2007), J. Biol. Chem., 282, 7024-7034.
Organisms: Homo sapiens
Protein: CHPT1 (Q8WUD6)
Substrates and products: CDP-choline + 1,2-diacylglycerol -> CMP + a phosphatidylcholine
Cloning: expressed in NIH-3T3 cells
Names used: cholinephosphotransferase; CPT1

Fagone, P.; Sriburi, R.; Ward-Chapman, C.; Frank, M.; Wang, J.; Gunter, C.; Brewer, J.W.; Jackowski, S. Phospholipid biosynthesis program underlying membrane expansion during B-lymphocyte differentiation (2007), J. Biol. Chem., 282, 7591-7605.
Organisms: Homo sapiens
Substrates and products: CDP-choline + 1,2-diacylglycerol -> CMP + a phosphatidylcholine
Localisation: endoplasmic reticulum; Golgi apparatus
Source tissue: B-lymphocyte
Cloning: expressed in the murine CH12 B-cell lymphoma cell line
Names used: choline phosphotransferase; CPT

Johnston, M.K.; Jacob, N.P.; Brodl, M.R. Heat shock-induced changes in lipid and protein metabolism in the endoplasmic reticulum of barley aleurone layers (2007), Plant Cell Physiol., 48, 31-41.
Organisms: Hordeum vulgare
Protein: cultivar Himalaya
Substrates and products: CDP-choline + 1,2-diacylglycerol -> CMP + a phosphatidylcholine
Localisation: endoplasmic reticulum; membrane
Source tissue: aleurone layer; seed
Thermal stability: 65 °C (heat shock for 5min at 65°C significantly increases the activity of PGT)
Names used: PGT; phosphorylcholine glyceride transferase

Tsoupras, A.B.; Fragopoulou, E.; Nomikos, T.; Iatrou, C.; Antonopoulou, S.; Demopoulos, C.A. Characterization of the de novo biosynthetic enzyme of platelet activating factor, DDT-insensitive cholinephosphotransferase, of human mesangial cells (2007), Mediators Inflamm., 2007, 27683.
Organisms: Homo sapiens
Natural substrates and products: CDP-choline + 1-O-alkyl-2-acetyl-sn-glycerol -> CMP + 1-O-alkyl-2-acetyl-sn-glycerol 3-phosphocholine (platelet activating factor (PAF) de novo biosynthesis)
Substrates and products: CDP-choline + 1-O-alkyl-2-acetyl-sn-glycerol -> CMP + 1-O-alkyl-2-acetyl-sn-glycerol 3-phosphocholine (37°C, 20 min, pH 8, in presence of 15 mM dithiothreitol, 5 mM EDTA, 20 mM MgCl2, 1 mg/ml bovine serum albumin; product: analysis by thin-layer chromatography)
Metals and ions: Mg2+ (20 mM, maximum activation in presence of 0.5 mM EDTA)
Activators (+): bovine serum albumin (specific activity increases in presence of 0.5-2 mg/ml bovine serum albumin, microsomal fraction of human mesangial cells); dithiothreitol (specific activity slightly increases at dithiothreitol (DTT) concentrations above 1 mM, optimum stimulation at 15 mM DTT, microsomal fraction of human mesangial cells); EDTA (maximum activation at 0.5 mM, in presence of 20 mM Mg2+)
Inhibitors (-): Ca2+ (0.1 mM (14.1% activity left) or 1 mM (1.41% activity left), estimated in presence of 20 mM Mg2+, inhibition partially reduced in presence of 0.5 mM EDTA: 33.3% or 3.70% activity left for 0.1 mM or 1 mM Ca2+, respectively (100% activity: 20 mM Mg2+, 0.5 mM EDTA, no Ca2+)); EDTA (10 mM, in presence of 20 mM Mg2+); INFalpha (250 inhibitory units/microl, 51% inhibition of enzyme activity in microsomal fraction of mesangial cells); NaF (sodium fluoride, 50 mM, 40% reduction in activity); polar lipids from olive oil (5.2 ng/microl, 33% inhibition of enzyme activity in microsomal fraction of mesangial cells); polar lipids from olive pomace (1.8 ng/microl, 48% inhibition of enzyme activity in microsomal fraction of mesangial cells); polar lipids from sea bass (59 ng/microl, 45% inhibition of enzyme activity in microsomal fraction of mesangial cells); polar lipids from sea bream (123 ng/microl, 17% inhibition of enzyme activity in microsomal fraction of mesangial cells); resveratrol (100 microM, 39% inhibition of enzyme activity in microsomal fraction of mesangial cells); rupatadine (20 ng/microl, 60% inhibition of enzyme activity in microsomal fraction of mesangial cells); salicylic acid (250 ng/microl, 38% inhibition of enzyme activity in microsomal fraction of mesangial cells); simvastatine (40 ng/microl, 92% inhibition of enzyme activity in microsomal fraction of mesangial cells); tinzaparin (0.25 inhibitory units/microl, 30% inhibition of enzyme activity in microsomal fraction of mesangial cells)
KM: 0.0166 mM for CDP-choline (optimum reaction conditions, in presence of 100 microM 1-O-alkyl-2-acetyl-sn-glycerol); 0.0593 mM for 1-O-alkyl-2-acetyl-sn-glycerol (optimum reaction conditions, in presence of 100 microM CDP-choline)
Specific activity: linear relationship between initial velocity and protein concentration in microsomal fraction of human mesangial cells up to 0.1 mg/ml; Pefabloc has no affect on enzyme activity, microsomal fraction of human mesangial cells; 0.0000003 µmol/min/mg (0.01 mM Mg2+, microsomal fraction of human mesangial cells); 0.0000012 µmol/min/mg (1 mM Mg2+, microsomal fraction of human mesangial cells); 0.0000036 µmol/min/mg (10 mM Mg2+, microsomal fraction of human mesangial cells); 0.00002 µmol/min/mg (mitochondrial fraction of human mesangial cells); 0.000067 µmol/min/mg (20 mM Mg2+, microsomal fraction of human mesangial cells); 0.0001 µmol/min/mg (homogenate of human mesangial cells); 0.00025 µmol/min/mg (20 mM Mg2+, 0.5 mM EDTA, microsomal fraction of human mesangial cells); 0.00036 µmol/min/mg (microsomal fraction of human mesangial cells, maximum activity in presence of 1 mg/ml bovine serum albumin, 15 mM dithiothreitol, 20 mM Mg2+, 0.5 mM EDTA)
Localisation: microsome (highest activity in microsomal fraction of mesangial cells); no activity detectable in cytoplasmic fraction of mesangial cells
Source tissue: mesangial cell (HMC, immortilized by transfection with T-antigen of SV40 and Hras oncogene)
pH optimum: 8 (100 mM Tris-HCl, bell-shaped pH activity profile)
Temperature optimum: 37 °C (microsomal fraction of human mesangial cells (HMC), bell-shaped temperature activity profile)
Thermal stability: 50 °C (20 min heating results in loss of 80% of activity, microsomal fraction of human mesangial cells (HMC)); 60 °C (20 min heating results in total loss of activity, microsomal fraction of human mesangial cells (HMC))
Storage: -20°C, microsomal fraction of human mesangial cells (HMC), 30 days
Names used: DTT-insensitive CDP-choline: 1-alkyl-2-acetyl-sn-glycerol cholinephosphotransferase; DTT-insensitive cholinephosphotransferase (DTT: dithiothreitol); PAF-CPT (PAF: platelet activating factor, to be distinguished from PC-CPT, PC: phosphatidylcholine)

Ishida, N.; Irikura, D.; Matsuda, K.; Sato, S.; Sone, T.; Tanaka, M.; Asano, K. Molecular cloning and expression of a novel cholinephosphotransferase involved in glycoglycerophospholipid biosynthesis of Mycoplasma fermentans (2009), Curr. Microbiol., 58, 535-540.
Organisms: Mycoplasmopsis fermentans, Mycoplasmopsis fermentans PG18
Protein: C4TGF1 [Mycoplasmopsis fermentans, Mycoplasmopsis fermentans PG18]
Natural substrates and products: 3-alpha-D-glucopyranosyl-1,2-di-palmitoylglycerol + CDP-choline -> CMP + 3-(6-O-cholinephosphoryl-alpha-D-glucopyranosyl)-1,2-dipalmitoylglycerol [Mycoplasmopsis fermentans, Mycoplasmopsis fermentans PG18]
Function: physiological function (cholinephosphotransferase is involved in glycoglycerophospholipid biosynthesis) [Mycoplasmopsis fermentans]
Molecular weight: 30000 Da (determined by SDS-PAGE) [Mycoplasmopsis fermentans]; 31100 Da (theoretical) [Mycoplasmopsis fermentans]
pH optimum: 8 (activity assay) [Mycoplasmopsis fermentans]
Temperature optimum: 37 °C (activity assay) [Mycoplasmopsis fermentans]
Cloning: into the vectors pCRBluntII, pENTR/D-TOPO and pDEST14, finally the pDEST14 construct is used for the expression of the protein in Escherichia coli BL21-AI cells [Mycoplasmopsis fermentans]
Names used: cholinephosphotransferase [Mycoplasmopsis fermentans]

Sinha Roy, S.; Mukhopadhyay, S.; Mukherjee, S.; Das, S.K. Breast cancer is associated with an increase in the activity and expression of cholinephosphotransferase in rats (2008), Life Sci., 83, 661-665.
Organisms: Rattus norvegicus
Protein: female Sprague Dawley rat
Natural substrates and products: CDP-choline + 1,2-diacyl-sn-glycerol -> CMP + phosphatidylcholine
Specific activity: 0.4 nmol/mg protein, normal breast tissue; 0.8 nmol/mg protein, dimethylbenz(alpha)anthracene induced tumor
Function: physiological function (cholinephosphotransferase is the terminal enzyme for the de novo biosynthesis of phosphatidylcholine)
Expression: up-regulated (cholinephosphotransferase activity and its expression are significantly higher in breast cancer tissues)
Source tissue: breast
Application: medicine (cholinephosphotransferase can be used as a biomarker for breast cancer in an animal model)
Names used: cholinephosphotransferase; CPT

Chen, Y.; Chi, H.Y.; Meesapyodsuk, D.; Qiu, X. Phytophthora infestans cholinephosphotransferase with substrate specificity for very-long-chain polyunsaturated fatty acids (2013), Appl. Environ. Microbiol., 79, 1573-1579.
Organisms: Phytophthora infestans
Substrates and products: CDP-choline + 1,2-dioleoyl-sn-glycerol -> ? (the most preferred diacylglycerol substrate is 18:0/20:4 diacylglycerol, followed by 18:0/22:6 diacylglycerol. The specific activities for 18:0/20:4 diacylglycerol and 18:0/22:6 diacylglycerol are 26 and 14fold higher than those of other diacylglycerol species)
KM: 0.02098 mM for CDP-choline (pH 7.5, 25°C)
Specific activity: 0.00323 µmol/min/mg (substrate: CDP-choline, pH 7.5, 25°C)
Expression: up-regulated (expression of PiCPT1 is upregulated in Phytophthora infestans organisms fed with exogenous very long-chain polyunsaturated fatty acids)
pH optimum: 7.5 (assay at)
Temperature optimum: 23 °C (assay at)
Cloning: expressed in yeast
Names used: PiCPT1

Hu, Z.; Ren, Z.; Lu, C. The phosphatidylcholine diacylglycerol cholinephosphotransferase is required for efficient hydroxy fatty acid accumulation in transgenic Arabidopsis (2012), Plant Physiol., 158, 1944-1954.
Organisms: Arabidopsis thaliana
Function: malfunction (very low levels of hydroxy fatty acid are detected when FAH12 (fatty acid hydroxylase) is expressed in seeds of the Arabidopsis rod1 mutant, which contains a lesion in PDCT. A castor PDCT enzyme encoded by the RcROD1 gene increases hydroxy fatty acid levels when coexpressed with FAH12 (fatty acid hydroxylase)); physiological function (PDCT is required for the efficient metabolism of engineered hydroxy fatty acids in Arabidopsis thaliana seeds)
Names used: PDCT